A compound

Properties:
- Formula: C15H20O3
- Exact mass: 248.1412
- Mol weight: 248.32

Classification:
- Phytochemical compounds > Terpenoids > Sesquiterpenoids (C15) > Eudesmanes

Name of this compound: Santamarin
KEGG compound C09544

Cross-references:
- CAS: 4290-13-5
- PubChem: 11735
- KNApSAcK: C00003363
- NIKKAJI: J14.435E
